One subsystem of Published model iMO1056, a genome-scale metabolic model of Pseudomonas aeruginosa PAO1: 1 reaction and 1 gene.
The model file names no subsystems; reactions are grouped by the subsystem or pathway that their identifiers have in BiGG, VMH, KEGG or MetaCyc, so a group may be only a fragment of its pathway.

1. uricase, EC 1.7.3.3
   2 H2O + O2 + Urate -> Allantoin + CO2 + Hydrogen peroxide  (cytosol)
   Genes: PA2366

Subsystem: Nucleotides and nucleic acids